Pathway figure: Immunological Synapse: An Emerging Target for Immune Evasion by Bacterial Pathogens
Paper: The Immunological Synapse: An Emerging Target for Immune Evasion by Bacterial Pathogens. Nagaja Capitani, et al. Front Immunol. 2022;13:943344. PMC9325968, F2
Candidate Homo sapiens genes, from OCR of the figure and alias matching: USF1, EBP, APC, CD80, CD86, ICAM1, CD28, ZAP70, LAT, CEACAM1, RAB29, RAC1

Caption: Bacterial targeting of the immunological synapse. Model for suppression of IS assembly by bacterial pathogens. Bacterial pathogens exploit a variety of virulence factors to interfere with IS assembly at different steps, both at the APC side and at the T cell side. Bacteria target APCs and hence indirectly IS assembly by interfering with different mechanisms: i) MHCII inhibition through modulation of transcription factors responsible for its expression (e.g. CIITA regulation by M. tuberculosis, Helicobacter pylori and Chlamydia trachomatis); ii) inhibition of antigen processing through suppression of phagolysosomal fusion (e.g. M. tuberculosis and Salmonella); iii) defective antigen processing and loading onto MHCII in the MHCII compartment (e.g. inhibition of the Ii-dependent pathway by Helicobacter pylori or targeting CatS and HLA-DM by M. tuberculosis and Coxiella burnetii, respectively); iv) degradation of MHCII and T cell co-stimulatory ligands such as CD80/CD86 and CD97 (e.g. Salmonella). Bacteria interfere directly with IS assembly at the T lymphocyte side by i) targeting expression and function of the TCR and co-stimulatory molecules (e.g. CD3ζ degradation by M. tuberculosis, CEACAM1 disabling by Neisseria gonorrhoeae or impairment of TCR signaling by Yersinia pestis, Bordetella pertussis and Bacillus anthracis); ii) subverting the actin cytoskeleton (e.g. Shigella flexneri, Yersinia pestis and Salmonella enterica serovar Typhimurium); and iii) interfering with vesicular trafficking by modulating Rab GTPases (e.g. Salmonella enterica, Legionella pneumophila, Shigella, M. tuberculosis) or by targeting receptor trafficking (e.g the TCR by Shigella or LFA-1 by Bordetella pertussis).
